lipca (ZFIN:ZDB-GENE-040426-1361)
GO-CAM causal activity model. Organism: Danio rerio.

Annotated activities:
- lipca acts causally upstream of or within response to hormone [direct assay: PMID 26308493]